Tff3 (MGI:MGI:104638)
Organism: Mus musculus
Type: Gene Ontology causal activity model

Other statements:
- Tff3 (located in secretory granule (part of goblet cell; part of colon epithelium)) [direct assay: PMID 15645444]